MNXR158081: Malonate Transport, Antiport with Bicarbonate

Reaction: hydrogencarbonate (MNXM1094693) [side 1] + malonate (MNXM730881) [side 2] = hydrogencarbonate (MNXM1094693) [side 2] + malonate (MNXM730881) [side 1]
Mass and charge balanced. Transport between compartments.
Compounds:
- hydrogencarbonate (MNXM1094693; chebi:17544), CHO3, charge -1, SMILES [H]OC(=O)[O-]
- malonate (MNXM730881; chebi:15792), C3H2O4, charge -2, SMILES O=C([O-])CC(=O)[O-]

The same reaction in each source database:
- BiGG HC00319t2 (Malonate Transport, Antiport with Bicarbonate): Bicarbonate [cytosol] + Malonate; propanedioate [extracellular] = Bicarbonate [extracellular] + Malonate; propanedioate [cytosol]
- VMH HC00319t2: Bicarbonate [extracellular] + Malonate [cytosol] => Bicarbonate [cytosol] + Malonate [extracellular]
